Pathway figure: Signaling pathway and inhibitors of inflammasomes
Paper: Inflammasome inhibitors: promising therapeutic approaches against cancer. Shengchao Xu, et al. J Hematol Oncol. 2019;12:64. PMC6595574, Fig. 2
Candidate Homo sapiens genes, from OCR of the figure and alias matching: NLRP3, BRCC3, IL1B

Caption: Signaling pathway and inhibitors of inflammasomes. The priming of the inflammasome is initiated by the recognition of a PAMP or DAMP, which mediates the activation of NF-κB. The activation of NF-κB induces the production of NLRP3 and the generation of pro-IL-1β and pro-IL-18. After deubiquitination and combination with mtDNA, NLRP3 interacts with ASC and caspase-1, forming the inflammasome complex. The inflammasome is activated by the recognition of P2X7R, leading to the cleavage of caspase-1. Active caspase-1 then promotes the secretion of IL-1β and IL-18, which is the key to inducing inflammasome-dependent inflammation. Inflammasome inhibitors target the upstream and downstream molecules in the inflammasome signaling pathway. Arrows denote an activating effect, and blunted lines denote targets inhibited by selective compounds
